Pathway figure: Calculated reaction pathway for the deprotonated intermediate under silver(I) catalysis
Paper: Asymmetric Synthesis of Spiropyrazolones by Sequential Organo- and Silver Catalysis. Daniel Hack, et al. Angew Chem Int Ed Engl. 2016 Jan 26;55(5):1797-1800. PMC4725220, F2

Caption: Calculated reaction pathway for the deprotonated intermediate under silver(I) catalysis. Calculated at the CPCM (DCM) M06/def2-TZVP// B3LYP/6-31G(d) (LANL2DZ for Ag) level of theory. Free energies in kcal mol−1.
